N1-Methyl-4-pyridone-5-carboxamide
KEGG compound C05843
Also called: N'-Methyl-4-pyridone-5-carboxamide; 1-Methyl-4-pyridone-3-carboximide

## Properties
Formula: C7H8N2O2
Exact mass: 152.0586
Mol weight: 152.15

## Reactions
1-Methylnicotinamide + Oxygen + H2O <=> N1-Methyl-4-pyridone-5-carboxamide + Hydrogen peroxide + H+ (R04085, EC 1.2.3.1)

## Pathways
Nicotinate and nicotinamide metabolism (map00760)
Metabolic pathways (map01100)

## Cross-references
CAS: 769-49-3
PubChem: 8136
ChEBI: 27838
J-GLOBAL: J367.452E
